Reaction: NAD+ + H2O + Glutaral <-> NADH + H+ + 5-Oxopentanoate (SABIO-RK)

Acinetobacter baylyi: 2,5-dioxovalerate dehydrogenase (EC 1.2.1.26), ACIAD0131 (Q6FFQ0). Source: New insights into the alternative D-glucarate degradation pathway (PMID 18364348).
  Glutaral + H2O + NAD+ => H+ + 5-Oxopentanoate + NADH; rate law Michaelis-Menten; recombinant; pH 7.5, 22 °C; kcat/Km(Glutaral) 6500 M^-1 s^-1, kcat 0.65 ± 0.01 s^-1, Km(Glutaral) 0.0001 ± 1e-05 M, concentration(NAD+) 0.004 M
Halobacterium volcanii: 2,5-dioxovalerate dehydrogenase (EC 1.2.1.26).
  NAD+ + H2O + Glutaral => H+ + 5-Oxopentanoate + NADH; pH 7, 42 °C; concentration(NAD+) 0 to 0.005 M, Km(NAD+) 0.0026 ± 0.00055 M, concentration(Glutaral) 0.005 M
Homo sapiens: long-chain-aldehyde dehydrogenase (EC 1.2.1.48). Source: Human liver fatty aldehyde dehydrogenase: microsomal localization, purification, and biochemical characterization (PMID 9133646).
  NAD+ + Glutaral + H2O => 5-Oxopentanoate + NADH; tissue liver; pH 9.8, 37 °C; concentration(NAD+) 0.0015 M, Vmax 3.333e-05 mol s^-1 g^-1, Km(Glutaral) 0.0017 M, Vmax/Km(Glutaral) 0.1667 l g^-1 s^-1, concentration(unknown compound) 0.01 mg/ml
Rattus norvegicus: aldehyde dehydrogenase (NAD+) (EC 1.2.1.3), Aldh1a1 (P51647). Source: Involvement of serine 74 in the enzyme-coenzyme interaction of rat liver mitochondrial aldehyde dehydrogenase (PMID 8043582).
  Glutaral + H2O + NAD+ => H+ + 5-Oxopentanoate + NADH; tissue liver; rate law Michaelis-Menten; recombinant; pH 7.4, 25 °C; Vmax/Km(Glutaral) 10.5 l g^-1 s^-1, Vmax 9.433e-06 mol s^-1 g^-1, Km(Glutaral) 9e-07 M
  H2O + NAD+ + Glutaral => 5-Oxopentanoate + NADH + H+; tissue liver; Km(Glutaral) 3e-06 M, Vmax/Km(Glutaral) 0.03833 l g^-1 s^-1, Vmax 1.167e-07 mol s^-1 g^-1
Saccharomyces cerevisiae: aldehyde dehydrogenase [NAD(P)+] (EC 1.2.1.5).
  H2O + NAD+ + Glutaral => H+ + NADH + 5-Oxopentanoate; pH 8, 25 °C; concentration(NAD+) 0.001 M, Km(Glutaral) 6e-05 M, concentration(K+) 0.2 M